Histidine metabolism in Acetobacter pomorum
Subsystem of Ankrah2021 - Genome scale metabolic model of Drosophila gut microbe Acetobacter pomorum (BioModels MODEL2002040003), a genome-scale metabolic model of Acetobacter pomorum. It holds 1 reaction and 3 genes.

reaction | equation | compartment | EC | gene rule | PMID
Imidazole acetaldeyde dehydrogenase | H2O + Imidazole-4-acetaldehyde + Nicotinamide adenine dinucleotide -> 2 H+ + Imidazole-4-acetate + Nicotinamide adenine dinucleotide - reduced | cytoplasm | 1.2.1.3 | ApDm4_1267 or ApDm4_0183 or ApDm4_1263 | -

Genes: ApDm4_1267, ApDm4_0183, ApDm4_1263